Relations of Homo sapiens MIR129-1 in Comparative Toxicogenomics Database, through Pathway Commons

MIR129-1 is affected by Resveratrol [PMID 23557933]; all-trans-retinoic acid [PMID 18941112]; benzo[a]pyrene [PMID 27901495]; chromium(6+) [PMID 35101437].